Automatic matches of the figure's words to Homo sapiens gene names (unchecked): ACE2, ERVK-8, ERVK-10, ERVK-9, ERVK-21, ERVK-18, ERVK-25, ERVK-24, ERVK-19, SPECC1

Caption: Life cycle of SARS-CoV-2 and potential anti-viral agents.SARS-CoV-2 infects host cells, reproduces itself and spreads depending on a variety of viral and host proteins. Key steps of the SARS-CoV-2 life cycle inhibited by current treatment options as well as promising antiviral agents that are currently being examined, represent attractive antiviral targets and are highlighted in red. These include ACE2 receptor inhibitors, ACE2 mimic compounds, fusion inhibitors, several protease inhibitors, RNA polymerase inhibitors, passive immunization with convalescent plasma, monoclonal antibodies or nanobodies. Furthermore, immunomodulators such as corticosteroids, a selective Janus kinase 1 and 2 inhibitor (baricitinib), and various agents targeting the interleukin-6 pathway are presented.
Paper: Anti-viral treatment for SARS-CoV-2 infection: A race against time amidst the ongoing pandemic. Natalia G. Vallianou, et al. Metabol Open. 2021 Jun;10:100096. PMC8143911, F1
Pathway figure: Anti-viral treatment for SARS-CoV-2 infection: A race against time amidst the ongoing pandemic
